Pathway figure: Role of RNF11 in the transforming growth factor beta (TGFB) signaling pathway
Paper: RNF11 at the Crossroads of Protein Ubiquitination. Anna Mattioni, et al. Biomolecules. 2020 Nov;10(11):1538. PMC7697665, Figure 2
Possible Homo sapiens genes, matched automatically to the figure's text: SMURF2, SMURF1, NEDD4L, WWP1, SMAD7, SMAD2, SMAD3, SMAD4, RNF11, ITCH

Caption: Role of RNF11 in the transforming growth factor beta (TGF-β) signaling pathway. Following ligand binding, the ubiquitination of the TGF-b receptor promoted by the SMURF2-SMAD7 E3 ligase complex targets the receptor to the lysosome or the proteasome for degradation. From the early endosomes, the TGF-b receptor can be sorted to recycling endosomes and return back to the cell surface or it can be driven to late endosomes and lysosomes for degradation. The activated receptor complex recruits and phosphorylates the receptor-regulated SMAD (R-SMADs, e.g. SMAD2 and SMAD3). Association of TGF-b receptors with early endosomes adaptor proteins such as SMAD anchor for receptor activation (SARA), leads to the enhancement of TGF-ß -induced SMAD activation and the subsequent propagation of SMAD-dependent signaling. Activated R-SMADs dissociate from the TGF-β receptors and associate with Smad4, a common-partner for all R-Smads (Co-SMAD). These complexes translocate into the nucleus where they regulate transcription of TGF-b family target genes by binding transcriptional factors, transcriptional coactivators and corepressor. Posttranslational modifications of SMAD proteins, among which ubiquitination by NEDD4 family of E3-ligases, provide an additional level of regulation of the TGF-β signaling, controlling protein stability and function.
